3-Oxalomalate
KEGG compound C01990
Also called: 3-Oxalomalic acid

## Properties
- Formula: C6H6O8
- Exact mass: 206.0063
- Mol weight: 206.11

## Reactions
- 3-Oxalomalate <=> Oxaloacetate + Glyoxylate (R00477, EC 4.1.3.13)

## Pathways
- Glyoxylate and dicarboxylate metabolism (map00630)

## Cross-references
- CAS: 3687-15-8
- PubChem: 5087
